# Epidermoid carcinoma cells
Organism: Homo sapiens
Source: Vesiclepedia, tissue

Members (2):
- EGFR, FLOT1